bioresmethrin
Oryctolagus cuniculus, Comparative Toxicogenomics Database, MeSH C002842

Interactions in context:
- CES1 protein results in increased hydrolysis of bioresmethrin (PMID 16387282)
